Relations of Homo sapiens PIGM in Comparative Toxicogenomics Database, through Pathway Commons
This database curates links between chemicals and genes. Its gene-to-gene pairs are inferred by rule, often only because both genes are linked to the same chemical, so the cited papers may not show a direct effect.

PIGM is affected by CGP 52608 [PMID 28238834]; N(alpha)-methyl-L-tryptophan [PMID 31054353]; Resveratrol [PMID 23557933]; acrylamide [PMID 32763439]; all-trans-retinoic acid [PMID 21934132, 33167477]; atrazine [PMID 22378314]; avobenzone [PMID 31016361]; benzo[a]pyrene [PMID 20106945, 21632981, 27901495]; copper(II) sulfate [PMID 19549813]; cyclosporin A [PMID 20106945, 25562108]; doxorubicin [PMID 29803840]; ethyl methanesulfonate [PMID 23649840]; hydrogen peroxide [PMID 18951874]; iron dichloride [PMID 35984750]; methyl methanesulfonate [PMID 23649840]; nickel atom [PMID 23195993, 24768652, 25583101]; nickel sulfate [PMID 22714537]; paracetamol [PMID 21420995, 22230336]; perfluorooctanoic acid [PMID 23978341]; urethane [PMID 28818685]; valproic acid [PMID 23179753, 25192806, 25979313, 27188386].
PIGM is in a complex with RORA.